cyanoginosin-LA
Rattus norvegicus, Comparative Toxicogenomics Database, MeSH C049865

Cyanoginosin-LA results in increased secretion of protein:
- Cxcl3 (PMID 18405933)

Effects on cell and tissue processes:
- cyanoginosin-LA results in increased calcium-mediated signaling using intracellular calcium source, in Neutrophils, Cells, Cultured (PMID 19360947)
- cyanoginosin-LA promotes the reaction [N-Formylmethionine Leucyl-Phenylalanine results in increased positive regulation of neutrophil chemotaxis], in Neutrophils, Cells, Cultured (PMID 19360947)
- [cyanoginosin-LA results in increased positive regulation of reactive oxygen species biosynthetic process] which results in increased abundance of Reactive Oxygen Species, in Neutrophils, Cells, Cultured (PMID 18405933)
